Subunit: NAMPT
Organism: Homo sapiens

Complexes listed under this subunit:
- NAMPT x2 [PDB; PDB:5upe, PDB:8tm7, PDB:5kit, PDB:6ta2, PDB:5lx3, PDB:4o0z, PDB:4m6p, PDB:3dkl]